Curated chemical-gene interactions, Comparative Toxicogenomics Database
Organism: organism not stated

Interactions in context:
- the compound binds to and results in increased activity of DRD2 protein (PMID 10683862, 11880531, 9225306)
- the compound binds to and results in increased activity of DRD3 protein (PMID 9225306)

Compound: quinelorane (MeSH C047726)
